MNXR196018: 2,6-dihydroxypseudooxynicotinehydrolase

Reaction: 2,6-Dihydroxypyridine + H(+) + 4-(methylamino)butanoate = 2,6-Dihydroxypseudooxynicotine + H2O
Mass and charge balanced.
Compounds:
- 2,6-Dihydroxypyridine (MNXM1368908; seedM:cpd01955), C5H5NO2, charge 0, SMILES O=C1C=CCC(=O)N1
- H(+) (MNXM1; mnx:PROTON), H, charge 1, SMILES [H+]
- 4-(methylamino)butanoate (MNXM6103; chebi:66882), C5H11NO2, charge 0, SMILES C[NH2+]CCCC(=O)[O-]
- 2,6-Dihydroxypseudooxynicotine (MNXM1368966; seedM:cpd14710), C10H15N2O3, charge 1, SMILES C[NH2+]CCCC(=O)C1=CCC(=O)NC1=O
- H2O (WATER; mnx:WATER), H2O, charge 0, SMILES [H]O[H]
EC numbers: 3.7.1.-; 3.7.1.19 (2,6-dihydroxypseudooxynicotine hydrolase)

The same reaction in each source database:
- ModelSEED rxn07346 (2,6-dihydroxypseudooxynicotinehydrolase; 2,6-dihydroxypseudooxynicotine hydrolase; R07515): H2O + 2,6-Dihydroxypseudooxynicotine = H+ + 2,6-Dihydroxypyridine + 4-Methylaminobutyrate
